Relations of Homo sapiens MIR3613 in Comparative Toxicogenomics Database, through Pathway Commons

MIR3613 is affected by 2,3,7,8-tetrachlorodibenzodioxine [PMID 30096437]; Arsenic [PMID 31359311]; birabresib [PMID 30076183]; decabromodiphenyl ether [PMID 34166751]; paracetamol [PMID 29067470]; progesterone [PMID 30328349].